Pathway figure: PH in Regulating Cancer Pyrimidine Synthesis
Paper: Role of pH in Regulating Cancer Pyrimidine Synthesis. Saad Saeed Alqahtani, et al. J Xenobiot. 2022 Sep;12(3):158-180. PMC9326563, F2

Caption: Signaling pathways that control CAD activity. This diagram is based on references [,,,]. CAD initiates de novo pyrimidine synthesis. CAD is activated by the activation of growth factors binding growth factor receptors and triggering the MAP kinases pathway. This activation takes place at the beginning of the S phase in the cell cycle. After the S phase is over, CAD is deactivated by protein kinase A (PKA) phosphorylation. The lower panel shows that phosphorylation of the Thr456 residue activates the enzyme, while phosphorylation of Ser1406 acts in the opposite way. The diagram also shows the three enzymes that form CAD. In this regard, the activation and deactivation residues form part of the first enzyme that initiates synthesis, namely, CPS (carbamoyl phosphate synthetase). DHO: dihydroorotase; ATC: aspartate transcarbamoylase.
